TEX10 (testis expressed 10)
Signalling relations curated in SPIKE. Organism: Homo sapiens.

Interacts with: PTPN12 (Y2H) [PMID 15231748]